Reaction: 2-sinapoyloxy-3-butenylglucosinolate + CoA = xi-progoitrin + (E)-sinapoyl-CoA
Mass and charge balanced.
Compounds:
- 2-sinapoyloxy-3-butenylglucosinolate (MNXM14351; metacycM:CPD-12423), C22H28NO14S2, charge -1, SMILES C=CC(C/C(=N/OS(=O)(=O)[O-])S[C@@H]1O[C@H](CO)[C@@H](O)[C@H](O)[C@H]1O)OC(=O)/C=C/C1=CC(OC)=C(O)C(OC)=C1
- CoA (MNXM727276; chebi:57287), C21H32N7O16P3S, charge -4, SMILES CC(C)(COP(=O)([O-])OP(=O)([O-])OC[C@H]1O[C@@H](N2C=NC3=C2N=CN=C3N)[C@H](O)[C@@H]1OP(=O)([O-])[O-])[C@@H](O)C(=O)NCCC(=O)NCCS
- xi-progoitrin (MNXM736912; metacycM:CPDQT-421), C11H18NO10S2, charge -1, SMILES C=CC(O)C/C(=N/OS(=O)(=O)[O-])S[C@@H]1O[C@H](CO)[C@@H](O)[C@H](O)[C@H]1O
- (E)-sinapoyl-CoA (MNXM953; chebi:57393), C32H42N7O20P3S, charge -4, SMILES COC1=CC(/C=C/C(=O)SCCNC(=O)CCNC(=O)[C@H](O)C(C)(C)COP(=O)([O-])OP(=O)([O-])OC[C@H]2O[C@@H](N3C=NC4=C3N=CN=C4N)[C@H](O)[C@@H]2OP(=O)([O-])[O-])=CC(OC)=C1O

The same reaction in each source database:
- MetaCyc: xi-progoitrin + sinapoyl-CoA => 2-sinapoyloxy-3-butenylglucosinolate + coenzyme A
- ModelSEED: Sinapoyl-CoA + 2-hydroxy-3-butenylglucosinolate = CoA + 2-sinapoyloxy-3-butenylglucosinolate

Names: RXN-11450.c

Source identifiers: MetaCyc RXN-11450, ModelSEED rxn21840
MetaNetX MNXR116954
